ACK1/TNK2, a non-receptor tyrosine kinase (NRTK), represents a paradigm of tyrosine kinase signaling that appears to be addictive in cancer cells []
ACK1 Tyrosine Kinase: Targeted Inhibition to Block Cancer Cell Proliferation. Kiran Mahajan, et al. Cancer Lett. ;338(2):185-192. PMC3750075, F1

ACK1/TNK2, a non-receptor tyrosine kinase (NRTK), represents a paradigm of tyrosine kinase signaling that appears to be addictive in cancer cells []. Although it is ubiquitously expressed, its multi-domain structure and its ability to interact with a number of transmembrane RTKs suggests that cell type specific activation of ACK1 is dependent on RTKs that are predominantly operational in a particular cell type [; ; ; ; ; ; ] (). For example, while ACK1 is activated by EGF stimulation in some prostate (LAPC4), ovarian (A2780-CP), lung (H292) and pancreatic (Panc-1) cancer cell lines, other cancer derived lines such as the breast cancer cell line (MCF7) and the pancreatic cancer cell line (CD18) are reliant on insulin stimulation for ACK1 activation [; ; ; ; ; ]. ACK1 signaling acquires further importance due to its ability to be activated in the same cell by multiple ligands. For example, it is activated by both insulin and heregulin ligands in the breast cancer cell line, MCF7 []. This observation becomes particularly significant in cancers that develop resistance to inhibition of a singular RTK pathway and have activated alternate RTK regulated pathways for their survival.

Possible Homo sapiens genes, matched automatically to the figure's text: EGF, WWOX, AR, ERBB2
Possible Mus musculus genes, matched automatically to the figure's text: Egf, Wwox, Ar, Erbb2
